Mechanistic target of rapamycin complex 1 and 2 in human temporal lobe epilepsy
Mechanistic target of rapamycin complex 1 and 2 in human temporal lobe epilepsy. Delia M. Talos, et al. Ann Neurol. ;83(2):311-327. PMC5821556, F1

Neurotransmitters, growth factors, cytokines and hormones (insulin) activate their membrane-bound receptors to recruit the phosphatidylinositol-3-kinase (PI3K)/Akt and Ras/extracellular signal-regulated kinase 1 and 2 (ERK1/2) signaling pathways and activate mTORC1 and mTORC2. The PI3K pathway activates mTORC1 via phosphoinositide-dependent kinase 1 (PDK1)-mediated phosphorylation of Akt on its activation loop (Thr308). PI3K also activates mTORC2 through an unknown mechanism. Ras activates mTORC1 by a parallel pathway via activation of MEK1/2 (ERK kinases) and phosphorylation of ERK. The mTOR protein is part of both complexes and can undergo phosphorylation at multiple sites, including Ser2448. The mTORC1 controls protein synthesis through activation of ribosomal S6 kinases 1/2 (S6K1/2) and inhibition of eukaryotic initiation factor 4E (eIF4E)-binding protein 1 (4E-BP1). S6K1/2 activate the ribosomal protein S6 via phosphorylation at Ser235/236 and Ser240/244. Of note, Ser 235/236 may also be phosphorylated by the p90 ribosomal S6 kinase (RSK), further downstream from ERK. The mTORC2 controls several neuroprotective signaling pathways via phosphorylation of Akt at Ser473, which together with the PDK1-mediated phosphorylation at Thr308 results in full Akt activation. Once activated, Akt translocate to various subcellular compartments, including the nucleus, where it phosphorylates the pro-apoptotic transcription factor Forkhead box class O3a (FoxO3a). Phosphorylation at Ser253 by Akt leads to rapid translocation of FoxO3a from the nucleus to the cytoplasm, preventing its binding to the promoter of apoptotic genes, with a net pro-survival effect. In the cytoplasm, Akt can phosphorylate the glycogen synthase kinase 3 beta (GSK-3β) at Ser9 inhibiting its kinase activity, and preventing the phosphorylation of further downstream targets, including the microtubule-binding protein tau and the transcription factor nuclear factor E2-related factor 2 (Nrf2).
